PMID:29065170_ln_enabled by Zfp418 Mmus
Organism: Mus musculus
Type: Gene Ontology causal activity model
Gene products: Ang2, Jun, Zfp418

Steps, upstream to downstream:
1. activity of Zfp418 [PMID 29065170]
   is causally upstream of or within negative regulation of cell growth involved in cardiac muscle cell development [PMID 29065170]

2. activity of Zfp418 [PMID 29065170]
   is causally upstream of or within cardiac muscle hypertrophy [PMID 29065170]

3. activity of Zfp418 [PMID 29065170]
   is causally upstream of or within step 4 (negative regulation of protein phosphorylation) [PMID 29065170]

4. negative regulation of protein phosphorylation
   input: Jun [PMID 29065170]

5. activity of Ang2 [PMID 29065170]
   is causally upstream of or within cell growth involved in cardiac muscle cell development [PMID 29065170]

6. activity of Ang2 [PMID 29065170]
   is causally upstream of or within cardiac muscle hypertrophy [PMID 29065170]

7. activity of Ang2 [PMID 29065170]
   is causally upstream of or within step 8 (positive regulation of protein phosphorylation) [PMID 29065170]

8. positive regulation of protein phosphorylation
   input: Jun [PMID 29065170]
Other statements:
- Jun
- Zfp418
- cardiac muscle hypertrophy
- molecular_function
- negative regulation of protein phosphorylation